oleandomycin biosynthesis (MetaCyc pathway)

7 reactions in ModelSEED biochemistry, ordered through shared intermediates.

1. 6 NADPH + Acetyl-CoA + 12 H+ + 6 D-methylmalonyl-CoA => H2O + 6 NADP + 7 CoA + 6 CO2 + 8,8a-Deoxyoleandolide
  8,8a-deoxyoleandolide synthase, rxn23244; EC 2.3.1.-
2. NADPH + O2 + 8,8a-Deoxyoleandolide => H2O + NADP + H+ + Oleandolide
  R06454, rxn04315; EC 1.14.13.-
3. dTDP-L-olivose + Oleandolide <=> H+ + dTDP + L-Olivosyl-oleandolide
  R06455, rxn04316; EC 2.4.1.-; dG'0 -4.0 +/- 0.7 kcal/mol (eQuilibrator)
4. S-Adenosyl-L-methionine + L-Olivosyl-oleandolide <=> S-Adenosyl-homocysteine + H+ + L-Oleandrosyl-oleandolide
  S-adenosyl-L-methionine:L-olivosyl-oleandolide B 3-O-methyltransferase, rxn04317; EC 2.1.1.239
5. dTDP-D-desosamine + L-Oleandrosyl-oleandolide <=> H+ + dTDP + Romicil
  R06457, rxn04318; EC 2.4.1.-
6. dTDP-alpha-D-desosamine + L-Oleandrosyl-oleandolide <=> H+ + dTDP + Romicil
  unnamed reaction, rxn39725; dG'0 -4.8 +/- 0.7 kcal/mol (eQuilibrator)
7. O2 + 8,8a-Deoxyoleandolide => H2O + Oleandolide
  unnamed reaction, rxn48247

Classes: Macrolide Antibiotic Biosynthesis; Antibiotic Biosynthesis; Secondary Metabolite Biosynthesis